# Short Sleeper Syndrome
Organism: Homo sapiens
Source: DisGeNet, disease

Members (7):
BHLHE41, CHRNA4, CHRNB2, HTR7, IL1B, POMC, SLC6A3